# Myl12b
Organism: Mus musculus
Protein name: Myosin regulatory light chain 12B

Receptors in cell-cell communication lists:
1. Cd69 (Early activation antigen CD69): listed by ConnectomeDB2025; inferred from the human pair; PMID 28783682